DAT1 (SGD:S000004581)
Organism: Saccharomyces cerevisiae S288C
Type: Gene Ontology causal activity model

Annotated activities:
- DAT1 has minor groove of adenine-thymine-rich DNA binding [direct assay: PMID 2670564]
- DAT1 acts in negative regulation of transcription by RNA polymerase II [mutant phenotype: PMID 8248247]
Other statements:
- DAT1 (located in cytosol) [direct assay: PMID 22932476]
- DAT1 (located in nucleus) [high throughput direct assay: PMID 14562095]